1,2-dichloroethylene
Homo sapiens, Comparative Toxicogenomics Database, MeSH C035384

1,2-dichloroethylene results in decreased activity of protein:
- CYP2E1 (PMID 32199159)

Interactions in context:
- 1,2-dichloroethylene inhibits the reaction [2,3,3',4,4'-pentachlorobiphenyl results in increased mutagenesis of PIGA gene] (PMID 32199159)
- 1,2-dichloroethylene inhibits the reaction [2,3',4,4',5-pentachlorobiphenyl results in increased mutagenesis of PIGA gene] (PMID 32199159)

Effects on cell and tissue processes:
- 1,2-dichloroethylene results in decreased cellular response to organic cyclic compound, in Liver, Cell Line, Tumor (PMID 32199159)
- [1,2-dichloroethylene results in decreased cellular response to organic cyclic compound] results in decreased susceptibility to [2,3,3',4,4'-pentachlorobiphenyl co-treated with Ethanol], in Liver, Cell Line, Tumor (PMID 32199159)
- [1,2-dichloroethylene results in decreased cellular response to organic cyclic compound] results in decreased susceptibility to [2,3',4,4',5-pentachlorobiphenyl co-treated with Ethanol], in Liver, Cell Line, Tumor (PMID 32199159)
